Cysteine synthase B (cysM, b2421, UniProt P16703); also called CSase B, O-acetylserine (thiol)-lyase B, OAS-TL B, O-acetylserine sulfhydrylase B

Organism: Escherichia coli K-12 MG1655
EC: 2.5.1.47
General function: Involved in cysteine biosynthetic process from serine
Specific function: Two cysteine synthase enzymes are found. Both catalyze the same reaction. Cysteine synthase B can also use thiosulfate in place of sulfide to give cysteine thiosulfonate as a product

Reactions:
O-Acetylserine + Thiosulfate + Thioredoxin + Hydrogen ion <=> L-Cysteine + Sulfite + Thioredoxin disulfide + Acetic acid

Metabolites:
2-Aminoacrylic acid; Acetic acid; Cysteine-S-sulfate; Hydrogen ion; Hydrogen selenide; Hydrogen sulfide; L-Cysteine; O-Acetylserine; Selenocysteine; Sulfite; Thioredoxin; Thiosulfate

Gene Ontology:
Function: binding; carbon-oxygen lyase activity; catalytic activity; cofactor binding; cysteine synthase activity; lyase activity; pyridoxal phosphate binding
Process: cellular amino acid and derivative metabolic process; cellular amino acid metabolic process; cellular metabolic process; cysteine biosynthetic process from serine; L-serine metabolic process; metabolic process; serine family amino acid metabolic process

References:
PMID 9278503, PMID 15952768, PMID 16738553, PMID 2188958, PMID 9205837